RBM34: innate immunity interactions
Curated in InnateDB. Organism: Homo sapiens.

- IKBKG interacts with RBM34 (physical association). protein array, PMID 20098747
- SUZ12 interacts with RBM34 (physical association). anti bait coimmunoprecipitation, epithelial cell, prostate gland, PMID 24457600; affinity chromatography technology, PMID 24457600
- ZC3H3 interacts with RBM34 (physical association). anti bait coimmunoprecipitation, epithelial cell, embryonic kidney cell line, PMID 26186194
- ZNF187 interacts with RBM34 (physical association). anti tag coimmunoprecipitation, epithelial cell, embryonic kidney cell line, PMID 26186194